MNXR206142: reaction in the MetaNetX namespace

Reaction: L-2-aminopentanoate [side 1] = L-2-aminopentanoate [side 2]
Mass and charge balanced. Transport between compartments.
Compounds:
- L-2-aminopentanoate (MNXM4024; chebi:58441), C5H11NO2, charge 0, SMILES CCC[C@H]([NH3+])C(=O)[O-]

The same reaction in each source database:
- VMH NORVAL_Ltex: L-Norvaline [extracellular] => L-Norvaline [periplasm]
